pyridoxal isonicotinoyl hydrazone
Rattus norvegicus, Comparative Toxicogenomics Database, MeSH C021079

Pyridoxal isonicotinoyl hydrazone results in decreased activity of protein:
- Nr1h4 (PMID 32673658)

Effects on cell and tissue processes:
- [Isoniazid results in increased antibiotic metabolic process] which results in increased abundance of pyridoxal isonicotinoyl hydrazone, in Liver (PMID 32673658)
- [Isoniazid results in increased antibiotic metabolic process] which results in increased abundance of pyridoxal isonicotinoyl hydrazone, in Serum (PMID 32673658)
- pyridoxal isonicotinoyl hydrazone results in increased bile acid metabolic process, in Liver (PMID 32673658)
- pyridoxal isonicotinoyl hydrazone results in increased bile acid metabolic process, in Serum (PMID 32673658)
- [pyridoxal isonicotinoyl hydrazone results in increased bile acid metabolic process] which results in increased abundance of Deoxycholic Acid, in Liver (PMID 32673658)
- [pyridoxal isonicotinoyl hydrazone results in increased bile acid metabolic process] which results in increased abundance of hyodeoxycholic acid, in Liver (PMID 32673658)
- pyridoxal isonicotinoyl hydrazone inhibits the reaction [obeticholic acid results in decreased cellular metabolic process], in Hepatocytes, Cells, Cultured (PMID 35267068)
- pyridoxal isonicotinoyl hydrazone inhibits the reaction [PX-102 results in decreased cellular metabolic process], in Hepatocytes, Cells, Cultured (PMID 35267068)
